MNXR117027: 27S pre-rRNA (guanosine(2922)-2'-O)-methyltransferase

Reaction: S-adenosyl-L-homocysteine (MNXM1102167) + H(+) (MNXM1) + a 2-O-methylguanosine2922 in 27S pre-rRNA (MNXM97676) = S-adenosyl-L-methionine (MNXM1363767) + a guanosine2922 in 27S pre-rRNA (MNXM18289)
Mass and charge balanced.
Compounds:
- S-adenosyl-L-homocysteine (MNXM1102167; chebi:57856), C14H20N6O5S, charge 0, SMILES NC1=NC=NC2=C1N=CN2[C@@H]1O[C@H](CSCC[C@H]([NH3+])C(=O)[O-])[C@@H](O)[C@H]1O
- H(+) (MNXM1; mnx:PROTON), H, charge 1, SMILES [H+]
- a 2-O-methylguanosine2922 in 27S pre-rRNA (MNXM97676; metacycM:2-O-methylguanosine-2922-in-27S-pre-rRNA), C11H13N5O11P2*2, charge -2, SMILES [*]OP(=O)([O-])OC[C@H]1O[C@@H](N2C=NC3=C2N=C(N)NC3=O)[C@H](OC)[C@@H]1OP(=O)([O-])O[*]
- S-adenosyl-L-methionine (MNXM1363767; chebi:59789), C15H23N6O5S, charge 1, SMILES C[S+](CC[C@H]([NH3+])C(=O)[O-])C[C@H]1O[C@@H](N2C=NC3=C2N=CN=C3N)[C@H](O)[C@@H]1O
- a guanosine2922 in 27S pre-rRNA (MNXM18289; metacycM:Guanosine-2922-in-27S-pre-rRNA), C10H11N5O11P2*2, charge -2, SMILES [*]OP(=O)([O-])OC[C@H]1O[C@@H](N2C=NC3=C2N=C(N)NC3=O)[C@H](O)[C@@H]1OP(=O)([O-])O[*]
EC numbers: 2.1.1.167 (27S pre-rRNA (guanosine(2922)-2'-O)-methyltransferase)

The same reaction in each source database:
- MetaCyc RXN-11581: S-adenosyl-L-methionine + a guanosine2922 in 27S pre-rRNA => a 2-O-methylguanosine2922 in 27S pre-rRNA + S-adenosyl-L-homocysteine + H+
